MNXR169402: reaction in the MetaNetX namespace

Reaction: (R)-carnitine + (5E)-tetradecenoyl-CoA = (5E)-tetradecenoyl-(R)-carnitine + CoA
Mass and charge balanced.
Compounds:
- (R)-carnitine (MNXM1105737; chebi:16347), C7H15NO3, charge 0, SMILES C[N+](C)(C)C[C@H](O)CC(=O)[O-]
- (5E)-tetradecenoyl-CoA (MNXM162604; chebi:131943), C35H56N7O17P3S, charge -4, SMILES CCCCCCCC/C=C/CCCC(=O)SCCNC(=O)CCNC(=O)[C@H](O)C(C)(C)COP(=O)([O-])OP(=O)([O-])OC[C@H]1O[C@@H](N2C=NC3=C2N=CN=C3N)[C@H](O)[C@@H]1OP(=O)([O-])[O-]
- (5E)-tetradecenoyl-(R)-carnitine (MNXM163039; chebi:131957), C21H39NO4, charge 0, SMILES CCCCCCCC/C=C/CCCC(=O)O[C@H](CC(=O)[O-])C[N+](C)(C)C
- CoA (MNXM727276; chebi:57287), C21H32N7O16P3S, charge -4, SMILES CC(C)(COP(=O)([O-])OP(=O)([O-])OC[C@H]1O[C@@H](N2C=NC3=C2N=CN=C3N)[C@H](O)[C@@H]1OP(=O)([O-])[O-])[C@@H](O)C(=O)NCCC(=O)NCCS

The same reaction in each source database:
- Rhea 49836: (5E)-tetradecenoyl-CoA + (R)-carnitine = (5E)-tetradecenoyl-(R)-carnitine + CoA
